SBML model, repository KevinJChen/cellcollective: HCC1954 Breast Cell Line Short-term ErbB Network

Publication: PMID 24970389

Background Despite promising progress in targeted breast cancer therapy, drug resistance remains challenging. The monoclonal antibody drugs trastuzumab and pertuzumab as well as the small molecule inhibitor erlotinib were designed to prevent ErbB-2 and ErbB-1 receptor induced deregulated protein signalling, contributing to tumour progression. The oncogenic potential of ErbB receptors unfolds in case of overexpression or mutations. Dimerisation with other receptors allows to bypass pathway blockades. Our intention is to reconstruct the ErbB network to reveal resistance mechanisms. We used longitudinal proteomic data of ErbB receptors and downstream targets in the ErbB-2 amplified breast cancer cell lines BT474, SKBR3 and HCC1954 treated with erlotinib, trastuzumab or pertuzumab, alone or combined, up to 60 minutes and 30 hours, respectively. In a Boolean modelling approach, signalling networks were reconstructed based on these data in a cell line and time course specific manner, including prior literature knowledge. Finally, we simulated network response to inhibitor combinations to detect signalling nodes reflecting growth inhibition. Results The networks pointed to cell line specific activation patterns of the MAPK and PI3K pathway. In BT474, the PI3K signal route was favoured, while in SKBR3, novel edges highlighted MAPK signalling. In HCC1954, the inferred edges stimulated both pathways. For example, we uncovered feedback loops amplifying PI3K signalling, in line with the known trastuzumab resistance of this cell line. In the perturbation simulations on the short-term networks, we analysed ERK1/2, AKT and p70S6K. The results indicated a pathway specific drug response, driven by the type of growth factor stimulus. HCC1954 revealed an edgetic type of PIK3CA-mutation, contributing to trastuzumab inefficacy. Drug impact on the AKT and ERK1/2 signalling axes is mirrored by effects on RB and RPS6, relating to phenotypic events like cell growth or proliferation. Therefore, we additionally analysed RB and RPS6 in the long-term networks. Conclusions We derived protein interaction models for three breast cancer cell lines. Changes compared to the common reference network hint towards individual characteristics and potential drug resistance mechanisms. Simulation of perturbations were consistent with the experimental data, confirming our combined reverse and forward engineering approach as valuable for drug discovery and personalised medicine.

Compartments: extracellular; cytosol

Species
- EGF [extracellular]: symbol S_5; fixed. Epidermal growth factor UniProt ID: P01133 Gene Name: EGF Gene ID: 1950
- pertuzumab [extracellular]: symbol S_9; fixed. Drug pertuzumab
- HRG [extracellular]: symbol S_11; fixed
- erlotinib [extracellular]: symbol S_12; fixed. Drug erlotinib
- trastuzumab [extracellular]: symbol S_14; fixed. Drug trastuzumab
- mTOR [cytosol]: symbol S_1; initial 0; levels 0-1. Mammalian target of rapamycin UniProt ID: P42345 Gene Name: MTOR Gene ID: 2475
- PKCa [cytosol]: symbol S_2; initial 0; levels 0-1. Protein Kinase C, alpha UniProt ID: P17252
- ERK1_2 [cytosol]: symbol S_3; initial 0; levels 0-1. Mitogen-activated protein kinase 3 (ERK1) UniProt ID: P27361 Gene Name: MAPK1 Gene ID: 55
- AKT [cytosol]: symbol S_4; initial 0; levels 0-1. v-akt murine thymoma viral oncogene homolog 1 [Homo sap
- ERBB2 [cytosol]: symbol S_6; initial 0; levels 0-1. v-erb-b2 erythroblastic leukemia viral oncogene homolog 2, neuro/glioblastoma derived oncogene homolog (avian)
- ERBB3 [cytosol]: symbol S_7; initial 0; levels 0-1. v-erb-b2 erythroblastic leukemia viral oncogene homolog 3 (avian) Receptor tyrosine-protein kinase erbB-3
- p70S6K [cytosol]: symbol S_8; initial 0; levels 0-1. Ribosomal protein S6 kinase, 70kDa, polypeptide 1 UniProt ID: P23443
- PLCg [cytosol]: symbol S_10; initial 0; levels 0-1. PLCG1 = phospholipase C, gamma 1 UniProt ID: P19174
- ERBB1 [cytosol]: symbol S_13; initial 0; levels 0-1. Epidermal growth factor receptor
- MEK1_2 [cytosol]: symbol S_15; initial 0; levels 0-1. MAP2K1 = mitogen-activated protein kinase kinase 1 UniProt ID: Q02750 Gene Name: MAP2K1 Gene ID: 5604 MAP2K2 = mitogen-activated protein kinase kinase 2
- PDK1 [cytosol]: symbol S_16; initial 0; levels 0-1. PDK1 = pyruvate dehydrogenase kinase, isozyme 1 UniProt ID: O15530 Gene Name: PDK1

Logical rules
- mTOR [cytosol]: level 1 if S_4 = 1 or S_1 = 1; otherwise 0
   inputs: AKT [cytosol] (activates), mTOR [cytosol] (activates)
   mTOR positively regulates itself [1]. AKT activates mtor [1, 2].
- PKCa [cytosol]: level 1 if S_14 = 1 or S_2 = 1 or S_10 = 1; otherwise 0
   inputs: PKCa [cytosol] (activates), PLCg [cytosol] (activates), trastuzumab [extracellular] (activates)
   PKCa activates itself [1]. Trastuzumab positively regulates PKCa [1]. PLCg activates PKCa [1, 2]
- ERK1_2 [cytosol]: level 1 if S_3 = 1 or S_15 = 1; otherwise 0
   inputs: MEK1_2 [cytosol] (activates), ERK1_2 [cytosol] (activates)
   ERK1_2 activates itself [1]. MEK1_2 activates ERK1_2 [1, 2].
- AKT [cytosol]: level 1 if S_1 = 1 or S_4 = 1 or S_8 = 1 or S_7 = 1 or S_16 = 1; otherwise 0
   inputs: AKT [cytosol] (activates), PDK1 [cytosol] (activates), mTOR [cytosol] (activates), ERBB3 [cytosol] (activates), p70S6K [cytosol] (activates)
   AKT activates itself [1].  mTOR activates AKT [1, 6]. PDK1 activates AKT [1
- ERBB2 [cytosol]: level 1 if S_6 = 1 and not (S_12 = 1 or S_9 = 1 or S_14 = 1) or S_13 = 1 and not (S_12 = 1 or S_9 = 1 or S_14 = 1) or S_16 = 1 and not (S_12 = 1 or S_9 = 1 or S_14 = 1); otherwise 0
   inputs: pertuzumab [extracellular] (inhibits), ERBB2 [cytosol] (activates), PDK1 [cytosol] (activates), ERBB1 [cytosol] (activates), erlotinib [extracellular] (inhibits), trastuzumab [extracellular] (inhibits)
   ERBB2 positively self-regulates [1]. ERBB1 activates ERBB2 [1]. PDK1 activa
- ERBB3 [cytosol]: level 1 if S_11 = 1 and not (S_12 = 1 or S_9 = 1) or S_7 = 1 and not (S_12 = 1 or S_9 = 1) or S_3 = 1 and not (S_12 = 1 or S_9 = 1); otherwise 0
   inputs: pertuzumab [extracellular] (inhibits), HRG [extracellular] (activates), ERBB3 [cytosol] (activates), ERK1_2 [cytosol] (activates), erlotinib [extracellular] (inhibits)
   ERBB3 positvely self-regulates [1]. HRG activates ERBB3 [1, 4]. ERK1_2 positively regulates ERBB3 [1].
- p70S6K [cytosol]: level 1 if S_12 = 1 or S_1 = 1 or S_3 = 1 or S_8 = 1 or S_4 = 1; otherwise 0
   inputs: AKT [cytosol] (activates), mTOR [cytosol] (activates), erlotinib [extracellular] (activates), p70S6K [cytosol] (activates), ERK1_2 [cytosol] (activates)
   p70S6K activates itself [1]. AKT activates p70s6K [1, 2]. ERK1_2 activates
- PLCg [cytosol]: level 1 if S_6 = 1 or S_10 = 1 or S_7 = 1 or S_13 = 1; otherwise 0
   inputs: ERBB2 [cytosol] (activates), ERBB3 [cytosol] (activates), ERBB1 [cytosol] (activates), PLCg [cytosol] (activates)
   PLCgamma activates itself [1]. ERBB1 activates PLCg [1, 2, 3]. ERBB2 activa
- ERBB1 [cytosol]: level 1 if S_5 = 1 and not (S_9 = 1 or S_12 = 1) or S_13 = 1 and not (S_9 = 1 or S_12 = 1) or S_10 = 1 and not (S_9 = 1 or S_12 = 1); otherwise 0
   inputs: pertuzumab [extracellular] (inhibits), erlotinib [extracellular] (inhibits), ERBB1 [cytosol] (activates), PLCg [cytosol] (activates), EGF [extracellular] (activates)
   ERBB1 positively regulates itself [1]. EGF positively regulates ERBB1 [1, 2, 3, 4]. PLCg activates ERBB1 [1, 7].
- MEK1_2 [cytosol]: level 1 if S_13 = 1 or S_15 = 1 or S_16 = 1 or S_6 = 1 or S_7 = 1; otherwise 0
   inputs: PDK1 [cytosol] (activates), ERBB2 [cytosol] (activates), MEK1_2 [cytosol] (activates), ERBB3 [cytosol] (activates), ERBB1 [cytosol] (activates)
   MEK1_2 positively regulates itself [1].  ERBB1 activates MEK1_2 [1, 2, 3, 4].
- PDK1 [cytosol]: level 1 if S_13 = 1 or S_6 = 1 or S_7 = 1 or S_16 = 1; otherwise 0
   inputs: PDK1 [cytosol] (activates), ERBB2 [cytosol] (activates), ERBB3 [cytosol] (activates), ERBB1 [cytosol] (activates)
   PDK1 activates itself [1]. ERBB1 activates PDK1 [1, 2, 3, 4, 5]. ERBB2